Caption: This schematic illustrates the pathogenic role of sphingolipid imbalance in four distinct disorders, with Cer as a central mediator. A) AD:​​ SM deficiency and Cer accumulation disrupt lipid raft integrity, promoting BACE1 activation and Aβ production. Cer-driven neuroinflammation (via NF-κB/IL-1β) and apoptosis exacerbate tau pathology and neuronal loss. B) PD:​​ Cer elevation induces mitochondrial dysfunction and oxidative stress, contributing to α-synuclein aggregation and dopaminergic neuron degeneration. Two pathways converge: one involving nSMase-mediated Cer generation and another linking lysosomal impairment to neuroinflammation. C) IBD:​​ Intestinal inflammation upregulates Cer synthesis, disrupting epithelial barrier function and activating immune cells (e.g., macrophages). Cer amplifies pro-inflammatory signaling (NF-κB/TNF-α), perpetuating mucosal damage. D) NAFLD:​​ Hepatic Cer accumulation promotes lipotoxicity, insulin resistance, and hepatocyte apoptosis. Cer-driven oxidative stress and inflammasome activation exacerbate steatosis, inflammation, and fibrosis progression
Paper: Sphingolipids in human disease: organ-specific pathologies, chain-length-dependent effects, and translational implications. Lili Kong, et al. J Transl Med. 2026;24(NA). PMC13085703, F4
Pathway figure: This schematic illustrates the pathogenic role of sphingolipid imbalance in four distinct disorders, with Cer as a central mediator
